Ligand: Efna5
Organism: Mus musculus
Protein name: Ephrin-A5

Receptors in cell-cell communication lists:
Epha2 (Ephrin type-A receptor 2): listed by Baccin 2020, Cain 2020, CellChatDB v2, CellTalkDB, ConnectomeDB2025, Ding 2016, LIANA mouse consensus, NicheNet v1, OmniPath ligrecextra, Skelly 2018; EPHA signalling; cell-cell contact; inferred from the human pair; stimulation; membrane ligand; curators' verdict: correct; PMID 15114347, 11114742, 29800803, 15777695, 22568954, 20228801, 22570727, 20505120, 9330863, 33961781, 24003208, 9245480
Epha4 (Ephrin type-A receptor 4): listed by Baccin 2020, Cain 2020, CellChatDB v2, CellTalkDB, ConnectomeDB2025, Ding 2016, LIANA mouse consensus, NicheNet v1, OmniPath ligrecextra, Skelly 2018; EPHA signalling; cell-cell contact; stimulation; membrane ligand; curators' verdict: correct; PMID 15114347, 11114742, 22568954, 23385583, 23959867, 19836338, 8755474, 33961781, 9330863, 24003208, 23812375, 18988627, 9576626, 23331499
Epha5 (Ephrin type-A receptor 5): listed by Baccin 2020, Cain 2020, CellChatDB v2, CellTalkDB, ConnectomeDB2025, Ding 2016, LIANA mouse consensus, NicheNet v1, Skelly 2018, Yuzwa 2016; EPHA signalling; cell-cell contact; membrane ligand; curators' verdict: correct; PMID 15114347, 9321687, 11114742, 10531456, 22568954, 9330863
Epha7 (Ephrin type-A receptor 7): listed by Baccin 2020, Cain 2020, CellChatDB v2, CellTalkDB, ConnectomeDB2025, LIANA mouse consensus, NicheNet v1, OmniPath ligrecextra, Skelly 2018; EPHA signalling; cell-cell contact; inferred from the human pair; stimulation; membrane ligand; curators' verdict: not expressed; PMID 15114347, 23657875, 11114742, 10366629, 22568954, 24003208, 23331499, 9576626, 18988627
Epha8 (Ephrin type-A receptor 8): listed by Baccin 2020, Cain 2020, CellChatDB v2, CellTalkDB, ConnectomeDB2025, LIANA mouse consensus, NicheNet v1, OmniPath ligrecextra, Skelly 2018; EPHA signalling; cell-cell contact; stimulation; membrane ligand; curators' verdict: not expressed; PMID 15114347, 23696555, 11114742, 11416136, 22568954, 24003208, 9330863, 23331499, 9576626
Ephb2 (Ephrin type-B receptor 2): listed by Baccin 2020, Cain 2020, CellChatDB v2, CellTalkDB, ConnectomeDB2025, LIANA mouse consensus, NicheNet v1, OmniPath ligrecextra, Skelly 2018; EPHA signalling; cell-cell contact; inferred from the human pair; stimulation; membrane ligand; curators' verdict: not expressed; PMID 15107857, 15114347, 22568954, 24003208
Epha1 (Ephrin type-A receptor 1): listed by Cain 2020, CellChatDB v2, CellTalkDB, ConnectomeDB2025, LIANA mouse consensus, NicheNet v1, OmniPath ligrecextra, Skelly 2018; EPHA signalling; cell-cell contact; inferred from the human pair; PMID 15114347, 11114742, 22568954, 24003208, 28589441
Epha3 (Ephrin type-A receptor 3): listed by Baccin 2020, Cain 2020, CellChatDB v2, CellTalkDB, ConnectomeDB2025, LIANA mouse consensus, NicheNet v1, Skelly 2018; EPHA signalling; cell-cell contact; inferred from the human pair; membrane ligand; curators' verdict: not expressed; PMID 15114347, 9330863, 11114742, 20697431, 22568954, 25993310, 9245480, 9751130, 9195962
Epha6 (Ephrin type-A receptor 6): listed by Baccin 2020, Cain 2020, CellTalkDB, ConnectomeDB2025, LIANA mouse consensus, NicheNet v1, Skelly 2018; inferred from the human pair; membrane ligand; curators' verdict: not expressed; PMID 9330863, 11114742, 22568954
Ephb1 (Ephrin type-B receptor 1): listed by Baccin 2020, Cain 2020, Ding 2016, LIANA mouse consensus, NicheNet v1, OmniPath ligrecextra, Skelly 2018; predicted; membrane ligand; curators' verdict: incorrect; PMID 9245480
Ephb6 (Ephrin type-B receptor 6): listed by Baccin 2020, Cain 2020, LIANA mouse consensus, NicheNet v1, OmniPath ligrecextra, Skelly 2018; predicted; membrane ligand; curators' verdict: not expressed
Epha10 (Ephrin type-A receptor 10): listed by CellTalkDB, ConnectomeDB2025, LIANA mouse consensus, NicheNet v1; inferred from the human pair; predicted; PMID 11114742, 15777695
A0A338P6A7: listed by OmniPath ligrecextra; stimulation; PMID 9195962, 15114347, 9245480, 9330863, 21071413, 33961781, 9751130, 24003208, 22242939, 20697431, 18988627, 9576626, 11114742, 25993310, 23331499, 19823572
Abl1 (Tyrosine-protein kinase ABL1): listed by Ding 2016
Adam10 (Disintegrin and metalloproteinase domain-containing protein 10): listed by ConnectomeDB2025; inferred from the human pair; PMID 16239146, 23108669
E9PUQ0: listed by OmniPath ligrecextra; stimulation; PMID 10531456, 15114347, 24003208, 11114742, 9330863, 23331499, 18988627, 9267020
Efna3 (Ephrin-A3): listed by NicheNet v1; predicted
Efna4 (Ephrin-A4): listed by NicheNet v1; predicted
Efnb3 (Ephrin-B3): listed by NicheNet v1; predicted
Ephb3 (Ephrin type-B receptor 3): listed by NicheNet v1; predicted
Ephb4 (Ephrin type-B receptor 4): listed by NicheNet v1; predicted
Src (Proto-oncogene tyrosine-protein kinase Src): listed by Ding 2016
Tgfbr1 (TGF-beta receptor type-1): listed by NicheNet v1; predicted